Type: protein
Organism: Homo sapiens

Targets:
1. [this protein] up-regulates the activity of FUNDC1 by dephosphorylation. PMID 24746696
2. [this protein] up-regulates the activity of MAP3K5 by dephosphorylation at Thr838. PMID 19590015
3. [this protein] up-regulates the activity of ME1 by dephosphorylation at Ser336. PMID 31735643

Regulator: PGAM5
Identifier: Q96HS1
Protein name: Serine/threonine-protein phosphatase PGAM5, mitochondrial